Caption: Enzymes involved in putative sesquiterpenoid and triterpenoid biosynthetic pathways in Atractylodes chinensis responses to drought stress. Note: Red letters indicate putative enzymes for the action of sesquiterpenoid and triterpenoid biosynthetic pathways. The progression of the colour scale from blue to red represents an increase in the TPM values. The solid line represents a direct catalytic reaction, and the dotted line represents an indirect catalytic reaction
Paper: Transcriptomic and physiological analysis of atractylodes chinensis in response to drought stress reveals the putative genes related to sesquiterpenoid biosynthesis. Shanshan Ma, et al. BMC Plant Biol. 2024;24(NA). PMC10845750, F8
Pathway figure: Enzymes involved in putative sesquiterpenoid and triterpenoid biosynthetic pathways in Atractylodes chinensis responses to drought stress
